Reaction: 2,3-Dihydroxy-p-cumate + Oxygen <=> 2-Hydroxy-3-carboxy-6-oxo-7-methylocta-2,4-dienoate
KEGG reaction R05248

## Equation
2,3-Dihydroxy-p-cumate + Oxygen <=> 2-Hydroxy-3-carboxy-6-oxo-7-methylocta-2,4-dienoate

## Compounds
  Oxygen (C00007, O2)
  2,3-Dihydroxy-p-cumate (C06580, C10H12O4)
  2-Hydroxy-3-carboxy-6-oxo-7-methylocta-2,4-dienoate (C06581, C10H12O6)

## Substrate-product pairs
  2,3-Dihydroxy-p-cumate / 2-Hydroxy-3-carboxy-6-oxo-7-methylocta-2,4-dienoate (RC01308)

## Pathways
  Xylene degradation (map00622)
  Metabolic pathways (map01100)
  Microbial metabolism in diverse environments (map01120)
  Degradation of aromatic compounds (map01220)

## Modules
  Cumate degradation, p-cumate => 2-oxopent-4-enoate + 2-methylpropanoate (M00539)

## Enzymes
  (EC 1.13.11.-)

## Orthologs
  2,3-dihydroxy-p-cumate/2,3-dihydroxybenzoate 3,4-dioxygenase (cmtC, dhbA, K10621)

## Cross-references
  RHEA: 42571
